MNXR122999: plant seed peroxygenase

Reaction: (9Z)-octadecenoate (MNXM1364393) + a hydroperoxy-fatty-acyl-[lipid] (MNXM730048) = (9S,10R)-epoxy-octadecanoate (MNXM1369149) + a hydroxy-fatty-acyl-[lipid] (MNXM147422)
Not balanced or not checked.
Compounds:
- (9Z)-octadecenoate (MNXM1364393; chebi:30823), C18H33O2, charge -1, SMILES CCCCCCCC/C=C\CCCCCCCC(=O)[O-]
- a hydroperoxy-fatty-acyl-[lipid] (MNXM730048; metacycM:A-LIPID-HYDROPEROXIDE), H4O2*, charge 0, SMILES [H]OO[*]([H])([H])[H]
- (9S,10R)-epoxy-octadecanoate (MNXM1369149; chebi:137461), C18H33O3, charge -1, SMILES CCCCCCCC[C@H]1O[C@H]1CCCCCCCC(=O)[O-]
- a hydroxy-fatty-acyl-[lipid] (MNXM147422; metacycM:Lipid-hydroxy-fatty-acids), H4O*, charge 0, SMILES [H]O[*]([H])([H])[H]
EC numbers: 1.11.2.3 (plant seed peroxygenase)

The same reaction in each source database:
- MetaCyc RXN-9804: oleate + a hydroperoxy-fatty-acyl-[lipid] => 9,10-epoxystearate + a hydroxy-fatty-acyl-[lipid]
